Organism: Alteromonas mediterranea (strain DSM 17117 / CIP 110805 / LMG 28347 / Deep ecotype)

Sub-pathway: N-acetyl-alpha-D-glucosamine 1-phosphate from alpha-D-glucosamine 6-phosphate (route II)
Step 2 of 2: Bifunctional protein GlmU, gene glmU (MADE_1019470), UniProt B4S0Y2, EC 2.7.7.23, 2.3.1.157
  alpha-D-glucosamine 1-phosphate + acetyl-CoA = N-acetyl-alpha-D-glucosamine 1-phosphate + CoA + H(+) [RHEA:13725]
  N-acetyl-alpha-D-glucosamine 1-phosphate + UTP + H(+) = UDP-N-acetyl-alpha-D-glucosamine + diphosphate [RHEA:13509]
  Cofactors: Mg(2+)
  Location: Cytoplasm
  Function: Catalyzes the last two sequential reactions in the de novo biosynthetic pathway for UDP-N-acetylglucosamine (UDP-GlcNAc). The C-terminal domain catalyzes the transfer of acetyl group from acetyl coenzyme A to glucosamine-1-phosphate (GlcN-1-P) to produce N-acetylglucosamine-1-phosphate (GlcNAc-1-P), which is converted into UDP-GlcNAc by the transfer of uridine 5-monophosphate (from uridine 5-triphosphate), a reaction catalyzed by the N-terminal domain.
  Evidence for the pathway: by sequence model

Sub-pathway: UDP-N-acetyl-alpha-D-glucosamine from N-acetyl-alpha-D-glucosamine 1-phosphate
Step 1 of 1: Bifunctional protein GlmU, gene glmU (MADE_1019470), UniProt B4S0Y2, EC 2.7.7.23, 2.3.1.157
  alpha-D-glucosamine 1-phosphate + acetyl-CoA = N-acetyl-alpha-D-glucosamine 1-phosphate + CoA + H(+) [RHEA:13725]
  N-acetyl-alpha-D-glucosamine 1-phosphate + UTP + H(+) = UDP-N-acetyl-alpha-D-glucosamine + diphosphate [RHEA:13509]
  Cofactors: Mg(2+)
  Location: Cytoplasm
  Function: Catalyzes the last two sequential reactions in the de novo biosynthetic pathway for UDP-N-acetylglucosamine (UDP-GlcNAc). The C-terminal domain catalyzes the transfer of acetyl group from acetyl coenzyme A to glucosamine-1-phosphate (GlcN-1-P) to produce N-acetylglucosamine-1-phosphate (GlcNAc-1-P), which is converted into UDP-GlcNAc by the transfer of uridine 5-monophosphate (from uridine 5-triphosphate), a reaction catalyzed by the N-terminal domain.
  Evidence for the pathway: by sequence model

Pathway: UDP-N-acetyl-alpha-D-glucosamine biosynthesis (nucleotide-sugar biosynthesis) in Alteromonas mediterranea (strain DSM 17117 / CIP 110805 / LMG 28347 / Deep ecotype).
